MNXR184106: reaction in the MetaNetX namespace

Reaction: 1alpha-hydroxyandrost-4-ene-3,17-dione + 2 Oxidized-ferredoxins + H2O = 2 H(+) + 2 Reduced-ferredoxins + androst-4-ene-3,17-dione + O2
Mass and charge balanced.

The same reaction in each source database:
- ModelSEED rxn41542: O2 + 2 H+ + Androstenedione + 2 Reduced-ferredoxins = H2O + 2 Oxidized-ferredoxins + 1alpha-hydroxyandrost-4-ene-3,17-dione
